6-hydroxydopa quinone (cpd28228) in ModelSEED biochemistry

formula C9H7NO4R2, charge 0; SMILES *N=C(Cc1cc(O)c(O)cc1O)C(*)=O

Synonyms: L-topaquinone; TOPAQUINONE; topaquinone

MetaCyc TOPAQUINONE; ChEBI 79027

Formed in:
- 2 O2 + Donor-H2 + Protein-Tyrosines <=> 2 H2O + H+ + Acceptor + 6-hydroxydopa quinone (rxn40503)
- 2 O2 + Protein-Tyrosines <=> H2O2 + H+ + 6-hydroxydopa quinone (rxn57212)